BioModels BIOMD0000000946: Evans2005 - Compartmental model for antineoplastic drug topotecan in breast cancer cells

Organism: Homo sapiens
Publication: doi:10.1002/acs.856
Annotated as: PW:0002367

Compartment model for the antineoplastic drug topotecan. Modelling drug in its active lactone and inactive hydroxy acid forms in the medium, extracellular, cytoplasm and nucleus.

Compartments: breast cancer cell (size 1) BTO:0000093

Species
- L_m: initial 10.0002; fixed; CHEBI:25000; KEGG C11158; BTO:0000316; CHEBI:35610
- H_m: initial 0; fixed; CHEBI:35868; KEGG C11158; BTO:0000316
- L_e: initial 0; fixed; CHEBI:25000; KEGG C11158; GO:0005576; CHEBI:35610
- H_e: initial 0; fixed; CHEBI:35868; KEGG C11158; GO:0005576
- L_c: initial 0; fixed; CHEBI:25000; KEGG C11158; GO:0005737; CHEBI:35610
- H_c: initial 0; fixed; CHEBI:35868; KEGG C11158; GO:0005737
- L_n: initial 0; fixed; CHEBI:25000; CHEBI:16991; KEGG C11158; GO:0065004; GO:0005634; CHEBI:35610

Rules and equations
- V_e = 2e+12 * v0 / (1 + v0)
- V_m = 2e+12 - V_e
- v1 = alpha * v0 / (1 + v0)
- v2 = V_n / V_c
- d(L_m)/dt = (-(k_om + k_mi)) * L_m + k_cm * H_m + k_mo * v0 * L_e
- d(H_m)/dt = k_om * L_m - (k_cm + k_mi) * H_m + k_mo * v0 * H_e
- d(L_e)/dt = k_mi / v0 * L_m - (k_mo + k_om + k_i) * L_e + k_cm * H_e + k_e / v1 * L_c
- d(H_e)/dt = k_mi / v0 * H_m + k_om * L_e - (k_cm + k_mo) * H_e
- d(L_c)/dt = k_i * v1 * L_e - (k_e + k_oc) * L_c + k_cc * H_c + k_dl * v2 * L_n - k_b * (B_T - L_n) * L_c
- d(H_c)/dt = k_oc * L_c - k_cc * H_c + k_dh * v2 * L_n
- d(L_n)/dt = k_b / v2 * (B_T - L_n) * L_c - (k_dl + k_dh) * L_n

Parameters
k_mi = 1.3974e-06; k_mo = 0.085551; k_i = 0.02211; k_e = 0.0078915; k_b = 0.00038085; k_dl = 0.055522; k_dh = 1.5639e-07; B_T = 89.972; V_c = 829; V_n = 326; v0 = 1.5045e-05; D = 10
k_om = 0.00015599; k_cm = 0.00029553; alpha = 24125; k_oc = 0.00012913; k_cc = 0.00031578

Initial assignments
- L_m = (1 + v0) * D